EC 3.1.6.1: arylsulfatase (type I) (BRENDA) (part 4 of 5)
Reaction: an aryl sulfate + H2O = a phenol + sulfate

Post-translational modification:
- presence of a disulfide bridge between the processed 18-kDa fragment and another smaller polypeptide, probably involving residue Cys195 of the 10-kDa chain; Mus musculus [Kowalewski 2014]
- glycoprotein; Gallus gallus, Haliotis iris [Farooqui 1987, Clark 1988]
- glycoprotein (ASG is a glycoprotein that binds specifically to mannose 6-phosphate receptors, the activity of arylsulfatase G depends on the Cys84 residue that is predicted to be posttranslationally converted to the critical active site Calpha-formylglycine); Homo sapiens [Frese 2008]
- glycoprotein (contains complex N-linked oligosaccharides); Chlamydomonas reinhardtii [De Hostos 1988]
- glycoprotein (lowering pH and increasing glycosylation reduces the flexibility of the enzyme. At acidic pH, the glycosylated enzyme presents a higher secondary conformational stability when compared to its nonglycosylated counterpart); Homo sapiens [Virgens 2014]
- glycoprotein (when expressed in human cells, isoform ArsK is detected as a 68-kDa glycoprotein carrying at least four N-glycans of both the complex and high-mannose type. Protein carries mannose 6-phosphate, indicating lysosomal sorting); Homo sapiens [Wiegmann 2013]
- no modification (not a glycoprotein); Eimeria tenella [Farooqui 1987]
- proteolytic modification (63-kDa single-chain precursor protein localizes to pre-lysosomal compartments and tightly associates with organelle membranes. Proteolytically processed arylsulfatase G fragments of 34-, 18-, and 10-kDa are found in lysosomal fractions and lost their membrane association. Proteases participating in the processing are cathepsins B and L. Proteolytic processing is dispensable for hydrolytic sulfatase activity in vitro); Mus musculus [Kowalewski 2014]
- proteolytic modification (the enzyme is synthesized as a higher molecular mass precursor); Chlamydomonas reinhardtii [De Hostos 1988]
- side-chain modification (formylglycine is generated by posttranslational modification of a conserved cysteine residue. Cysteine is also converted to formylglycine when the gene is expressed in Escherichia coli. Substituting the relevant cysteine by a serine codon in the gene of Pseudomonas aeruginosa leads to expression of inactive sulfatase protein, lacking the formylglycine. The machinery catalyzing the modification of the Pseudomonas sulfatase in E. coli therefore accepts cysteine but not serine as a modification substrate); Pseudomonas aeruginosa [Dierks 1998]

Variants:
- intracerebral injection of a serotype 5 adeno-associated vector, AAV2-5, encoding human ARSA in ARSA-deficient mice corrects the biochemical, neuropathological and behavioral abnormalities. Injection in the right hemisphere and into three selected areas of the centrum semiovale white matter, or in the deep gray matter nuclei, caudate nucleus, putamen, thalamus, of six non-human primates, Macaca fascicularis, to evaluate vector distribution, as well as expression and activity of human ARSA, overview. ARSA enzyme is expressed in multiple interconnected brain areas and ARSA activity is increased by 12-38% in a brain volume that corresponded to 5065% of injected hemisphere; Homo sapiens [Colle 2010]
- sperm of enzyme deficient mice shows a significant delay in dispoersion of expanded cumulus oocyte complexes. Within 1 h of sperm-cumulus oocyte complex co-incubation, the size of cumulus oocyte complexes incubated with enzyme deficient sperm is 65% of its original dimension, whereas that of cumulus oocyte complexes inseminated with wild-type sperm is only 17%; Mus musculus [Wu 2007]
- C51A (mutant with strongly reduced activity); Pseudomonas aeruginosa [Olguin 2008]
- C51S (mutant with strongly reduced activity); Pseudomonas aeruginosa [Olguin 2008]
- C80A (about 20% of wild-type activity at neutral pH, about 5% of wild-type activity at pH optimum); Homo sapiens [Wiegmann 2013]
- G137A (the mutation is associated with X-linked recessive chondrodysplasia punctata); Homo sapiens [Nino 2008]
- H260L (mutant displays increased thermostability and increased half-life at 55°C); Pseudoalteromonas carrageenovora [Zhu 2017]
- I40S (the mutation is associated with X-linked recessive chondrodysplasia punctata); Homo sapiens [Nino 2008]
- K253H/H260L (7.7fold increase in half-life compared to wild-type); Pseudoalteromonas carrageenovora [Zhu 2018]
- K253N (mutant shows enhanced thermal stability); Pseudoalteromonas carrageenovora [Zhu 2018]
- M72Q (2fold increase in activity compared with starting mutant G138S); Pseudomonas aeruginosa [Yuan 2016]
- N215Q (residue Asn215 functions as glycosylation site); Mus musculus [Kowalewski 2014]
- N350S (mutant exhibits a consistent degree of unfolding, which may be related to its in vitro reduced stability); Homo sapiens [Virgens 2014]
- N356Q (residue Asn356 functions as glycosylation site); Mus musculus [Kowalewski 2014]
- N497Q (mutation of glycosylation site N497 abrogates transport to lysosomes, due to impaired mannose 6-phosphate modification); Mus musculus [Kowalewski 2014]
- P314T (mutant shows enhanced thermal stability); Pseudoalteromonas carrageenovora [Zhu 2018]
- P578S (the mutation is associated with X-linked recessive chondrodysplasia punctata); Homo sapiens [Nino 2008]
- T409M (the mutation is associated with X-linked recessive chondrodysplasia punctata); Homo sapiens [Nino 2008]
- W124G (naturally occurring missense mutation causing ARSA deficiency, isolated from two Tunisian patients with late infantile metachromatic leukodystrophy, MLD); Homo sapiens [Dorboz 2009]

Subunits:
- enzyme has a specific affinity for chondroitin sulfate B, a component of the cumulus matrix proteoglycan network; Mus musculus [Wu 2007]
- x * 33000, SDS-PAGE; Marinomonas sp. FW-1 [Wang 2015]
- x * 53000; Artemia salina [Matusiewicz 2005]
- x * 56000, ARSA, SDS-PAGE; Mus musculus [Mitsunaga-Nakatsubo 2009]
- x * 56000, calculated from sequence; Flammeovirga pacifica [Gao 2015]
- x * 64000, ARSB, SDS-PAGE; Rattus norvegicus [Mitsunaga-Nakatsubo 2009]
- x * 65000, SDS-PAGE; Thermotoga maritima [Lee 2013]
- x * 68000, SDS-PAGE of recombinant glycoprotein, cellular form; Homo sapiens [Wiegmann 2013]
- x * 70000, SDS-PAGE of recombinant glycoprotein, secreted form; Homo sapiens [Wiegmann 2013]
- decamer (10 * 63000, SDS-PAGE); Hemicentrotus pulcherrimus [Sasaki 1987]
- dimer (2 * 40000, SDS-PAGE); Aspergillus oryzae [Sampson 1975]
- monomer (1 * 46000, SDS-PAGE); Serratia marcescens [Murooka 1980]
- monomer (1 * 46500, SDS-PAGE); Streptomyces sp. [Ueki 1995b]
- monomer (1 * 47000, SDS-PAGE); Chlamydomonas reinhardtii [Lien 1975]
- monomer (1 * 57000, SDS-PAGE); Pseudomonas aeruginosa [Beil 1995]
- monomer (1 * 63000, active enzyme, SDS-PAGE); Homo sapiens [Frese 2008]

Molecular weight:
- 100000 Da (gel filtration); Aspergillus oryzae, Gallus gallus [Rasburn 1973, Droba 1986]
- 105000 Da (enzyme from fraction III, gel filtration); Gallus gallus [Droba 1983]
- 107000 Da (arylsulfatase A, gel filtration); Homo sapiens [Shapira 1975]
- 150000 Da (gel filtration, ultracentrifugation); Chlamydomonas reinhardtii [Lien 1975]
- 166000 Da (gel filtration); Carpodesmia tamariscifolia [Knoess 1993]
- 31000 Da (SDS-PAGE); Pseudoalteromonas carrageenovora [Lim 2004]
- 33000 Da (SDS-PAGE); Pseudoalteromonas carrageenovora [Kim 2005]
- 349000 Da (one of two molecular forms consisting of identical subunits with molecular mass of 53000 Da); Artemia salina [Matusiewicz 2005]
- 39000 Da (gel filtration); Pseudomonas aeruginosa [Beil 1995]
- 40000 Da (2 * 40000, SDS-PAGE); Aspergillus oryzae [Sampson 1975]
- 40000 Da (the enzyme has the ability to complex to molecular masses of more than 300000, gel filtration); Rattus norvegicus [Amoscato 1991]
- 41000 Da (gel permeation chromatography); Sphingomonas sp. [Kim 2004]
- 45000 Da (SDS-PAGE); Littorina kurila [Kusaikin 2006]
- 45000 Da (gel filtration); Klebsiella aerogenes [Okamura 1976]
- 46000 Da (1 * 46000, SDS-PAGE); Serratia marcescens [Murooka 1980]
- 460000 Da (one of two molecular forms consisting of identical subunits with molecular mass of 53000 Da); Artemia salina [Matusiewicz 2005]
- 46500 Da (1 * 46500, SDS-PAGE); Streptomyces sp. [Ueki 1995b]
- 47000 Da (1 * 47000, SDS-PAGE); Chlamydomonas reinhardtii [Lien 1975]
- 49000 Da (gel filtration); Serratia marcescens, Eimeria tenella [Murooka 1980, Farooqui 1987]
- 51000 Da (arylsulfatase B, gel filtration); Homo sapiens [Shapira 1975]
- 53000 Da (x * 53000); Artemia salina [Matusiewicz 2005]
- 56000 Da (x * 56000, ARSA, SDS-PAGE); Mus musculus [Mitsunaga-Nakatsubo 2009]
- 57000 Da (1 * 57000, SDS-PAGE); Pseudomonas aeruginosa [Beil 1995]
- 59000 Da (enzyme from fraction II, gel filtration); Gallus gallus [Droba 1983]
- 60000 Da (SDS-PAGE); Pseudomonas aeruginosa [Olguin 2008]
- 62000 Da (SDS-PAGE); Sphingomonas sp. [Kim 2004]
- 63000 Da (10 * 63000, SDS-PAGE); Hemicentrotus pulcherrimus [Sasaki 1987]
- 63000 Da (SDS-PAGE); Homo sapiens [Frese 2008]
- 64000 Da (x * 64000, ARSB, SDS-PAGE); Rattus norvegicus [Mitsunaga-Nakatsubo 2009]
- 65000 Da (SDS-PAGE); Thermotoga maritima [Lee 2013]
- 670000 Da (gel filtration); Hemicentrotus pulcherrimus [Sasaki 1987]
- 68000 Da (immunoblot); Gallus gallus [Ferrante 2004]
- 68000 Da (x * 68000, SDS-PAGE of recombinant glycoprotein, cellular form); Homo sapiens [Wiegmann 2013]
- 70000 Da (SDS-PAGE); Capra hircus [Chatterjee 2009]
- 70000 Da (x * 70000, SDS-PAGE of recombinant glycoprotein, secreted form); Homo sapiens [Wiegmann 2013]
- 94000 Da (enzyme from fraction I, gel filtration); Gallus gallus [Droba 1983]
- 94900 Da (sedimentation equilibrium); Aspergillus oryzae [Sampson 1975]
- 97000 Da (gel filtration); Gallus gallus [Farooqui 1987]

pH optimum:
- 4.2-4.7 (hydrolysis of ascorbic acid 2-sulfate); Gallus gallus [Droba 1986]
- 4.3 (hydrolysis of 4-nitrocatechol sulfate); Eimeria tenella [Farooqui 1987]
- 4.6; Homo sapiens [Wiegmann 2013]
- 4.8 (20 mM p-nitrocatechol sulfate as substrate); Artemia salina [Matusiewicz 2005]
- 4.8 (hydrolysis of cerebroside 3-sulfate); Gallus gallus [Farooqui 1987]
- 5; Capra hircus [Chatterjee 2009]
- 5-5.6 (pH optimum gradually changes from pH 5.6 to 5.0 when the time of incubation is prolonged from 5 to 30-120 min); Gallus gallus [Droba 1983]
- 5-6; Hemicentrotus pulcherrimus [Sasaki 1987]
- 5.2 (arylsulfatase A); Homo sapiens [Shapira 1975]
- 5.4 (120 min incubation in presence of NaCl); Gallus gallus [Droba 1983]
- 5.4 (for the reaction with 4-nitrocatechol sulfate); Homo sapiens [Frese 2008]
- 5.5 (hydrolysis of 2-hydroxy-5-nitrophenyl sulfate in acetic acid/sodium acetate buffer); Ovis aries [Collett 1980]
- 5.5 (hydrolysis of 4-nitrocatechol sulfate); Gallus gallus [Farooqui 1987, Droba 1986]
- 5.5-6 (4-nitrophenyl sulfate); Rattus norvegicus [Amoscato 1991]
- 5.6 (arylsulfatase B); Homo sapiens [Shapira 1975]
- 5.6 (for the reaction with 4-methylumbelliferyl sulfate); Homo sapiens [Frese 2008]
- 5.6 (hydrolysis of 3-nitrocatechol sulfate); Rattus norvegicus [Amoscato 1991]
- 5.8 (10 min incubation in presence of NaCl); Gallus gallus [Droba 1983]
- 6 (120 min incubation in presence of K2SO4); Gallus gallus [Droba 1983]
- 6 (hydrolysis of 2-hydroxy-5-nitrophenyl sulfate in citric acid/sodium citrate buffer); Ovis aries [Collett 1980]
- 6-6.2 (hydrolysis of 4-methylumbelliferone sulfate); Gallus gallus [Droba 1986]
- 6-6.5 (hydrolysis of 2-hydroxy-5-nitrophenyl sulfate and 2-hydroxy-4-nitrophenyl sulfate); Haliotis iris [Clark 1988]
- 6.1 (hydrolysis of 4-nitrocatechol sulfate); Carpodesmia tamariscifolia [Knoess 1993]
- 6.2 (10 min incubation in presence of K2SO4); Gallus gallus [Droba 1983]
- 6.2 (4 mM p-nitrocatechol sulfate as substrate); Artemia salina [Matusiewicz 2005]
- 6.3; Aspergillus oryzae [Rasburn 1973]
- 6.5 (hydrolysis of 4-nitrophenyl sulfate); Carpodesmia tamariscifolia [Knoess 1993]
- 6.5 (hydrolysis of 4-nitrophenyl sulfate in acetate buffer); Ovis aries [Collett 1980]
- 6.8; Strongylocentrotus intermedius [Moriya 1980]
- 6.8-8.2; Serratia marcescens [Murooka 1980]
- 7; Sphingomonas sp., Thermotoga maritima [Kim 2004, Lee 2013]
- 7 (activity of purified arylsulfatase analysed at 40°C and at pH 4.5 to 10, p-nitrophenyl sulfate as substrate); Pseudoalteromonas carrageenovora [Kim 2005]
- 7.4 (assay at); Helix pomatia [Stawoska 2010]
- 7.5; Klebsiella aerogenes, Citrobacter braakii [Okamura 1976, Miura 2006]
- 8; Flammeovirga pacifica [Gao 2015]
- 8 (mutant H260L); Pseudoalteromonas carrageenovora [Zhu 2017]
- 8.4 (hydrolysis of 4-nitrophenyl sulfate, beta enzyme); Pseudomonas aeruginosa [Delisle 1972]
- 8.4 (hydrolysis of nitrocatechol sulfate, beta enzyme); Pseudomonas aeruginosa [Delisle 1972]
- 8.5; Streptomyces griseorubiginosus, Aspergillus sojae [Ueki 1995a, Sakurai 1980]
- 8.8 (hydrolysis of 4-nitrocatechol sulfate, alpha enzyme); Pseudomonas aeruginosa [Delisle 1972]
- 8.9; Pseudomonas aeruginosa [Beil 1995]
- 9; Marinomonas sp. FW-1 [Wang 2015]
- 9 (enzyme ES-2); Streptomyces sp. [Ueki 1995b]
- 9 (hydrolysis of 4-nitrophenyl sulfate, alpha enzyme); Pseudomonas aeruginosa [Delisle 1972]
- 9 (with imidazole); Chlamydomonas reinhardtii [Lien 1975]
- 9.8 (without imidazole); Chlamydomonas reinhardtii [Lien 1975]

pH range:
- 4-6 (about 45% maximal activity at pH 4 and pH 6, arylsulfatase A); Homo sapiens [Shapira 1975]
- 4-6 (pH 4: about 35% of maximal activity, pH 6.0: about 75% of maximal activity); Homo sapiens [Shapira 1975]
- 4-7 (pH 4: about 15% of maximal activity, pH 7.0: about 55% of maximal activity); Hemicentrotus pulcherrimus [Sasaki 1987]
- 5-7 (pH 5.0: about 55% of maximal activity, pH 7.0: about 35% of maximal activity, hydrolysis of 4-nitrophenyl sulfate); Rattus norvegicus [Amoscato 1991]
- 5-7 (pH 5.0: about 75% of maximal activity, pH 7.0: about 45% of maximal activity, hydrolysis of 4-nitrocatechol sulfate); Rattus norvegicus [Amoscato 1991]
- 5-7.4 (50% of maximal activity at pH 5.0 and at pH 7.4, hydrolysis of 4-nitrophenyl sulfate or 4-nitrocatecholsulfate); Carpodesmia tamariscifolia [Knoess 1993]
- 5.2-7.9 (pH 5.2: about 70% of maximal activity, pH 7.9: about 50% of maximal activity); Aspergillus oryzae [Rasburn 1973]
- 6-8 (pH 6.0: about 25% of maximal activity, pH 8.0: about 85% of maximal activity); Thermotoga maritima [Lee 2013]
- 6-9; Citrobacter braakii [Miura 2006]
- 7-10 (pH 7: about 35% of maximal activity, pH 10: about 60% of maximal activity, strain SH 10-6); Aspergillus sojae [Sakurai 1980]
- 7-10 (pH 7: about 40% of maximal activity, pH 10: about 60% of maximal activity, strain R-0827); Aspergillus awamori [Sakurai 1980]
- 7.4-10 (pH 7.4: about 35% of maximal activity, 10.0: about 50% of maximal activity); Streptomyces griseorubiginosus [Ueki 1995a]
- 7.5-10 (pH 7.5: about 30% of maximal activity, pH 10: about 90% of maximal activity, enzyme Es-2); Streptomyces sp. [Ueki 1995b]
- 7.5-10.2 (pH 7.5: about 55% of maximal activity, pH 10.2: about 10% of maximal activity); Pseudomonas aeruginosa [Beil 1995]

Temperature optimum:
- 50% loss in activity at 60°C compared to control condition of 37°C; Littorina kurila [Kusaikin 2006]
- 30 °C; Chlamydomonas reinhardtii [Lien 1975]
- 30 °C (assay at); Helix pomatia [Stawoska 2010]
- 30 °C (enzyme Es-2); Streptomyces sp. [Ueki 1995b]
- 37 °C; Streptomyces griseorubiginosus [Ueki 1995a]
- 37 °C (enzyme Es-1); Streptomyces sp. [Ueki 1995b]
- 40 °C; Klebsiella aerogenes, Flammeovirga pacifica [Okamura 1976, Gao 2015]
- 45 °C; Sphingomonas sp., Citrobacter braakii, Marinomonas sp. FW-1 [Kim 2004, Miura 2006, Wang 2015]
- 45 °C (purified arylsulfatase analysed at pH 7.0 and temperature between 10 to 80°C, p-nitrophenyl sulfate as substrate); Pseudoalteromonas carrageenovora [Kim 2005]
- 45-50 °C (ASG cleaves 4-nitrocatechol sulfate most efficiently at 45-50°C); Homo sapiens [Frese 2008]
- 50 °C; Artemia salina [Matusiewicz 2005]
- 55 °C (mutant H260L); Pseudoalteromonas carrageenovora [Zhu 2017]
- 57 °C; Pseudomonas aeruginosa [Beil 1995]
- 80 °C; Thermotoga maritima [Lee 2013]

Temperature range:
- 14% residual activity; Citrobacter braakii [Miura 2006]
- 10-60 °C (10°C: about 35% of maximal activity, 60°C: about 30% of maximal activity); Chlamydomonas reinhardtii [Lien 1975]
- 30-70 °C; Flammeovirga pacifica [Gao 2015]
- 4-50 °C (4°C: about 40% of maximal activity, 50°C: about 25% of maximal activity, enzyme ES-2); Streptomyces sp. [Ueki 1995b]
- 4-50 °C (4°C: about 40% of maximal activity, 50°C: about 45% of maximal activity); Streptomyces griseorubiginosus [Ueki 1995a]
- 40-65 °C (40°C: about 40% of maximal activity, 65°C: about 60% of maximal activity); Pseudomonas aeruginosa [Beil 1995]
- 60-90 °C (60°C: about 60% of maximal activity, 90°C: about 30% of maximal activity); Thermotoga maritima [Lee 2013]

pH stability:
- lowering pH and increasing glycosylation reduces the flexibility of the enzyme. At acidic pH, the glycosylated enzyme presents a higher secondary conformational stability when compared to its nonglycosylated counterpart; Homo sapiens [Virgens 2014]
- 4 (below pH 4 in presence of 1% SDS arylsulfatase A is irreversibly converted into inactive subunits); Homo sapiens [Shapira 1975]
- 5.5 (rapid loss of activity below); Streptomyces sp. [Ueki 1995b]
- 6 (rapid inactivation below); Aspergillus sojae [Sakurai 1980]
- 6-9 (mutant H260L); Pseudoalteromonas carrageenovora [Zhu 2017]
- 6.5-10 (stable); Pseudomonas aeruginosa [Delisle 1972]
- 8-10 (stable); Aspergillus sojae [Sakurai 1980]
- 8-11; Marinomonas sp. FW-1 [Wang 2015]
- 8-9.5 (37°C, 30 min, most stable); Streptomyces griseorubiginosus [Ueki 1995a]
- 8-9.5 (enzyme ES-2, stable); Streptomyces sp. [Ueki 1995b]

Thermal stability:
- 20 °C (arylsulfatase III, stable for 1 h, unstable above); Aspergillus sojae, Aspergillus awamori [Sakurai 1980]
- 22 °C (stable at room temperature); Carpodesmia tamariscifolia [Knoess 1993]
- 30 °C (3 h, stable up to); Citrobacter braakii [Miura 2006]
- 30 °C (enzyme Es-2, stable below); Streptomyces sp. [Ueki 1995b]
- 30-40 °C (5 min, in presence of substrate, stable); Pseudomonas aeruginosa [Delisle 1972]
- 37 °C (5 h, 30% loss of activity); Rattus norvegicus [Amoscato 1991]
- 4-10 °C (stable for 2 h); Artemia salina [Matusiewicz 2005]
- 40 °C (30 min, stable below); Streptomyces griseorubiginosus [Ueki 1995a]
- 50 °C (30 min, about 50% loss of activity); Streptomyces griseorubiginosus [Ueki 1995a]
- 55 °C (30 min, 49% residual activtiy for mutant K253H, 33% for mutant P314T, 21% for wild-type, respectively. Half-life of wild-type 9.1 min, of mutant K253H/H260L 70.3 min); Pseudoalteromonas carrageenovora [Zhu 2018]
- 55 °C (ASG activity is retained even at relatively high temperatures above 55°C); Homo sapiens [Frese 2008]
- 55 °C (stable below); Marinomonas sp. FW-1 [Wang 2015]
- 56 °C (5 h, 51% loss of activity); Rattus norvegicus [Amoscato 1991]
- 60 °C (40 min, 70% loss of activity); Strongylocentrotus intermedius [Moriya 1980]
- 60 °C (5 min, about 50% loss of activity); Klebsiella aerogenes [Okamura 1976]
- 60 °C (rapidly inactivated at alkaline and acid pH, more thermostable at pH 6.5-7.0); Chlamydomonas reinhardtii [Lien 1975]
- 70 °C (30 min, complete loss of activity); Streptomyces griseorubiginosus [Ueki 1995a]

Stability:
- several cycles of freezing and thawing cause a marked reduction of activity; Strongylocentrotus intermedius [Moriya 1980]

Storage:
- -20°C, 2 days, 60% loss of activity; Eimeria tenella [Farooqui 1987]
- -20°C, 8 weeks, about 80% loss of activity; Chlamydomonas reinhardtii [Lien 1975]
- -20°C, stable for 2 months; Gallus gallus [Farooqui 1987]
- -20°C, stable for more than 6 months; Strongylocentrotus intermedius [Moriya 1980]
- -20°C, stable for several months; Pseudomonas aeruginosa [Beil 1995]
- 0°C, without freezing, 72 h, inactivation; Strongylocentrotus intermedius [Moriya 1980]
- 3°C, 0.1 M sodium phosphate buffer, 14 days, 25% loss of activity; Chlamydomonas reinhardtii [Lien 1975]
- 4°C, pH 6.0, half-life of more than 100 days; Homo sapiens [Frese 2008]
- 4°C, stable for 24 h; Ovis aries [Collett 1980]

Crystal structure:
- crystals of arylsulfatase are obtained at a pH of 6.3 by hanging drop vapour diffusion method. The three-dimensional structure is determined to 1.3 A resolution in the space group C2. The asymmetric unit contains two monomers; Pseudomonas aeruginosa [Boltes 2001]
- full quantum chemical study performed at the density functional level, based on PDB entry 1HDH. The enzyme is able to catalyze the hydrolysis of the original 4-nitrophenyl sulfate substrate and the promiscuous 4-nitrophenyl phosphate.Only some steps of the promiscuous reaction are identical to those in the native process. Differences concern mainly the last step in which the His115 residue acts as a general base to accept the proton by the O atom of the FGly51 in the 4-nitrophenyl sulfate, whereas in 4-nitrophenyl phosphate, the Asp317 protonated residue works as a general acid to deliver a proton by a water molecule to the oxygen atom of the C-O bond; Pseudomonas aeruginosa [Marino 2013]

References:
[Sampson 1975] Sampson, E.J.; Vergara, E.V.; Fedor, J.M.; Funk, M.O.; Benkovic, S.J. On the physical properties and mechanism of action of arylsulfate sulfohydrolase II from Aspergillus oryzae (1975), Arch. Biochem. Biophys., 169, 372-383.
[Rasburn 1973] Rasburn, M.; Wynn, C.H. Purification and properties of an isoenzyme of arylsulphatase from Aspergillus oryzae (1973), Biochim. Biophys. Acta, 293, 191-196.
[Delisle 1972] Delisle, G.J.; Milazzo, F.H. Characterization of arylsulfatase isoenzymes from Pseudomonas aeruginosa (1972), Can. J. Microbiol., 18, 561-568.
[Lien 1975] Lien, T.; Schreiner, O. Purification of a derepressible arylsulfatase from Chlamydomonas reinhardtii. Properties of the enzyme in intact cells and in purified state (1975), Biochim. Biophys. Acta, 384, 168-179.
[Okamura 1976] Okamura, H.; Yamada, T.; Murooka, Y.; Harada, T. Purification and properties of arylsulfatase of Klebsiella aerogenes. Identity of the enzymes formed by non-repressed and de-repressed synthesis (1976), Agric. Biol. Chem., 40, 2071-2076.
[De Hostos 1988] De Hostos, E.L.; Togasaki, R.K.; Grossman, A. Purification and biosynthesis of a derepressible periplasmic arylsulfatase from Chlamydomonas reinhardtii (1988), J. Cell Biol., 106, 29-37.
[Ueki 1995a] Ueki, T.; Sawada, Y.; Fukagawa, Y.; Oki, T. Arylsulfatase from Streptomyces griseorubiginosus S980-14 (1995), Biosci. Biotechnol. Biochem., 59, 1062-1068.
[Murooka 1980] Murooka, Y.; Yim, M.H.; Harada, T. Formation and purification of Serratia marcescens arylsulfatase (1980), Appl. Environ. Microbiol., 39, 812-817.
[Sakurai 1980] Sakurai, Y.; Isobe, K.; Shiota, H. Partial purification and some properties of an alkaline arylsulfatase produced by Aspergilllus fungi (1980), Agric. Biol. Chem., 44, 1-7.
[Farooqui 1987] Farooqui, A.A.; Hanson, W.L. Comparison of arylsulphatases from Eimeria tenella (parasite) and chicken caecum (host) (1987), Biochem. J., 242, 97-102.
[Collett 1980] Collett, R.A. Arylsulphatase activity in liver and gastrointestinal tract of sheep (1980), Biochem. Soc. Trans., 8, 343-344.
[Moriya 1980] Moriya, T.; Hoshi, M. Characterization and partial purification of arylsulfatase from the seminal plasma of the sea urchin, Strongylocentrotus intermedius (1980), Arch. Biochem. Biophys., 201, 216-223.
[Clark 1988] Clark, A.G.; Jowett, D.A. Purification and properties of an arylsulphatase from the digestive gland of Haliotis iris (1988), Comp. Biochem. Physiol. B, 89, 409-417.
[Sasaki 1987] Sasaki, H.; Akasaka, K.; Shimada, H.; Shiroya, T. Purification and characterization of arylsulfatase from sea urchin (Hemicentrotus pulcherrimus) embryos (1987), Comp. Biochem. Physiol. B, 88, 147-152.
[Droba 1986] Droba, M. Comparative studies on arylsulphatases from fowl testes and seminal plasma (1986), Folia Biol. (Krakow), 34, 55-72.
[Droba 1983] Droba, M.; Droba, B. Further studies on arylsulphatase activity from fowl seminal plasma (1983), Folia Biol. (Krakow), 31, 107-117.
[Shapira 1975] Shapira, E.; Nadler, H.L. Purification and some properties of soluble human liver arylsulfatases (1975), Arch. Biochem. Biophys., 170, 179-187.
[Knoess 1993] Knoess, W.; Glombitza, K.W. A phenylsulphatase from the marine brown alga Cystoseira tamariscifolia (1993), Phytochemistry, 32, 1119-1123.
[Beil 1995] Beil, S.; Kehrli, H.; James, P.; Staudenmann, W.; Cook, A.M.; Leisinger, T.; Kertesz, M.A. Purification and characterization of the arylsulfatase synthesized by Pseudomonas aeruginosa PAO during growth in sulfate-free medium and cloning of the arylsulfatase gene (atsA) (1995), Eur. J. Biochem., 229, 385-294.
[Amoscato 1991] Amoscato, A.A.; Brumfield, A.M.; Sansoni, S.B.; Herberman, R.B.; Chambers, W.H. Natural killer cell cytolytic granule-associated enzymes. I. Purification, characterization, and analyis of function of an enzyme with sulfatase activity (1991), J. Immunol., 147, 950-958.
[Ueki 1995b] Ueki, T.; Sawada, Y.; Fukagawa, Y.; Oki, T. A new type of Streptomycete arylsulfatase with high affinity to the sulfuryl moiety of the substrate (1995), Biosci. Biotechnol. Biochem., 59, 1069-1075.
[Dierks 1998] Dierks, T.; Miech, C.; Hummerjohann, J.; Schmidt, B.; Kertesz, M.A.; von Figura, K. Posttranslational formation of formylglycine in prokaryotic sulfatases by modification of either cysteine or serine (1998), J. Biol. Chem., 273, 25560-25564.
[Boltes 2001] Boltes, I.; Czapinska, H.; Kahnert, A.; von Bulow, R.; Dierks, T.; Schmidt, B.; von Figura, K.; Kertesz, M.A.; Uson, I. 1.3 A structure of arylsulfatase from Pseudomonas aeruginosa establishes the catalytic mechanism of sulfate ester cleavage in the sulfatase family (2001), Structure, 9, 483-491.
[Kim 2004] Kim, J.H.; Byun, D.S.; Godber, J.S.; Choi, J.S.; Choi, W.C.; Kim, H.R. Purification and characterization of arylsulfatase from Sphingomonas sp. AS6330 (2004), Appl. Microbiol. Biotechnol., 63, 553-559.
[Kusaikin 2006] Kusaikin, M.I.; Pesentseva, M.S.; Sil'chenko, A.S.; Avilov, S.A.; Sova, V.V.; Zviagintseva, T.N.; Stonik, V.A. [Aryl sulfatase of unusual specificity from the liver of marine mollusk Littorina kurila] (2006), Bioorg. Khim., 32, 71-79.
[Ferrante 2004] Ferrante, P.; Messali, S.; Ballabio, A.; Meroni, G. Identification and biochemical characterization of an avian sulfatase homologous to the human ARSE, the gene for X-linked chondrodysplasia punctata (2004), Gene, 336, 155-161.
[Lim 2004] Lim, J.M.; Jang, Y.H.; Kim, H.R.; Kim, Y.T.; Choi, T.J.; Kim, J.K.; Nam, S.W. Overexpression of arylsulfatase in E. coli and its application to desulfatation of agar (2004), J. Microbiol. Biotechnol., 14, 777-782.
[Kim 2005] Kim, D.E.; Kim, K.H.; Bae, Y.J.; Lee, J.H.; Jang, Y.H.; Nam, S.W. Purification and characterization of the recombinant arylsulfatase cloned from Pseudoalteromonas carrageenovora (2005), Protein Expr. Purif., 39, 107-115.
[Matusiewicz 2005] Matusiewicz, M.; Krzystek-Korpacka, M.; Dabrowski, K. Characterization of arylsulfatase activity in brine shrimp, Artemia salina (2005), J. Exp. Mar. Biol. Ecol., 317, 175-187.
[Miura 2006] Miura, T.; Okamoto, K.; Yanase, H. Characterization of arylsulfatase formed by derepressed synthesis in Citrobacter braakii (2006), Biosci. Biotechnol. Biochem., 70, 1509-1512.
[Wu 2007] Wu, A.; Anupriwan, A.; Iamsaard, S.; Chakrabandhu, K.; Santos, D.C.; Rupar, T.; Tsang, B.K.; Carmona, E.; Tanphaichitr, N. Sperm surface arylsulfatase A can disperse the cumulus matrix of cumulus oocyte complexes (2007), J. Cell. Physiol., 213, 201-211.
[Nino 2008] Nino, M.; Matos-Miranda, C.; Maeda, M.; Chen, L.; Allanson, J.; Armour, C.; Greene, C.; Kamaluddeen, M.; Rita, D.; Medne, L.; Zackai, E.; Mansour, S.; Superti-Furga, A.; Lewanda, A.; Bober, M.; Rosenbaum, K.; Braverman, N. Clinical and molecular analysis of arylsulfatase E in patients with brachytelephalangic chondrodysplasia punctata (2008), Am. J. Med. Genet. A, 146A, 997-1008.
[Olguin 2008] Olguin, L.F.; Askew, S.E.; ODonoghue, A.C.; Hollfelder, F. Efficient catalytic promiscuity in an enzyme superfamily: An arylsulfatase shows a rate acceleration of 10(13) for phosphate monoester hydrolysis (2008), J. Am. Chem. Soc., 130, 16547-16555.
[Frese 2008] Frese, M.A.; Schulz, S.; Dierks, T. Arylsulfatase G, a novel lysosomal sulfatase (2008), J. Biol. Chem., 283, 11388-11395.
[Chatterjee 2009] Chatterjee, M.; Das, P.; Mazumder, A.; Nagdas, S.K.; Sen, P.C. Localization and expression of a 70 kDa protein in goat spermatozoa having Na(+),K (+)-ATPase inhibitory and arylsulphatase A activities (2009), Mol. Cell. Biochem., 321, 85-94.
[Colle 2010] Colle, M.A.; Piguet, F.; Bertrand, L.; Raoul, S.; Bieche, I.; Dubreil, L.; Sloothaak, D.; Bouquet, C.; Moullier, P.; Aubourg, P.; Cherel, Y.; Cartier, N.; Sevin, C. Efficient intracerebral delivery of AAV5 vector encoding human ARSA in non-human primate (2010), Hum. Mol. Genet., 19, 147-158.
[Dorboz 2009] Dorboz, I.; Eymard-Pierre, E.; Kefi, R.; Abdelhak, S.; Miladi, N.; Boespflug-Tanguy, O.; Boespflug-Tanguy, O. Identification of a new arylsulfatase A (ARSA) gene mutation in Tunisian patients with metachromatic leukodystrophy (MLD) (2009), J. Neurol. Sci., 287, 278-280.
[Mitsunaga-Nakatsubo 2009] Mitsunaga-Nakatsubo, K.; Kusunoki, S.; Kawakami, H.; Akasaka, K.; Akimoto, Y. Cell-surface arylsulfatase A and B on sinusoidal endothelial cells, hepatocytes, and Kupffer cells in mammalian livers (2009), Med. Mol. Morphol., 42, 63-69.
[Stawoska 2010] Stawoska, I.; Gawda, S.; Bielak-Lakomska, M.; Brindell, M.; Lewinski, K.; Laidler, P.; Stochel, G. Mechanistic studies of the hydrolysis of p-nitrophenyl sulfate catalyzed by arylsulfatase from Helix pomatia (2010), J. Coord. Chem., 63, 2472-2487.
[Marino 2013] Marino, T.; Russo, N.; Toscano, M. Catalytic mechanism of the arylsulfatase promiscuous enzyme from Pseudomonas aeruginosa (2013), Chemistry, 19, 2185-2192.
[Wiegmann 2013] Wiegmann, E.M.; Westendorf, E.; Kalus, I.; Pringle, T.H.; Luebke, T.; Dierks, T. Arylsulfatase K, a novel lysosomal sulfatase (2013), J. Biol. Chem., 288, 30019-30028.
[Kowalewski 2014] Kowalewski, B.; Luebke, T.; Kollmann, K.; Braulke, T.; Reinheckel, T.; Dierks, T.; Damme, M. Molecular Characterization of arylsulfatase G: expression, processing, glycosylation, transport and activity (2014), J. Biol. Chem., 289, 27992-28005.
[Virgens 2014] Virgens, M.Y.; Pol-Fachin, L.; Verli, H.; Saraiva-Pereira, M.L. Effects of glycosylation and pH conditions in the dynamics of human arylsulfatase A (2014), J. Biomol. Struct. Dyn., 32, 567-579.
[Lee 2013] Lee, D.; Shin, J.; Jeon, M.; Lee, S. Heterologous expression and characterization of a recombinant thermophilic arylsulfatase from Thermotoga maritima (2013), Biotechnol. Bioprocess Eng., 18, 897-902 .
[Yuan 2016] Yuan, M.; Yang, X.; Li, Y.; Liu, H.; Pu, J.; Zhan, C.G.; Liao, F. Facile alkaline lysis of Escherichia coli cells in high-throughput mode for screening enzyme mutants arylsulfatase as an example (2016), Appl. Biochem. Biotechnol., 179, 545-557 .
[Zhu 2018] Zhu, Y.; Qiao, C.; Li, H.; Li, L.; Xiao, A.; Ni, H.; Jiang, Z. Improvement thermostability of Pseudoalteromonas carrageenovora arylsulfatase by rational design (2018), Int. J. Biol. Macromol., 108, 953-959 .
[Zhu 2017] Zhu, Y.; Liu, H.; Qiao, C.; Li, L.; Jiang, Z.; Xiao, A.; Ni, H. Characterization of an arylsulfatase from a mutant library of Pseudoalteromonas carrageenovora arylsulfatase (2017), Int. J. Biol. Macromol., 96, 370-376 .
[Wang 2015] Wang, X.; Duan, D.; Xu, J.; Gao, X.; Fu, X. Characterization of a novel alkaline arylsulfatase from Marinomonas sp. FW-1 and its application in the desulfation of red seaweed agar (2015), J. Ind. Microbiol. Biotechnol., 42, 1353-1362 .
[Gao 2015] Gao, C.; Jin, M.; Yi, Z.; Zeng, R. Characterization of a recombinant thermostable arylsulfatase from deep-sea bacterium Flammeovirga pacifica (2015), J. Microbiol. Biotechnol., 25, 1894-1901 .